Kcnd2-Kcnd3 complex
Organism: Rattus norvegicus
Source: CORUM 5.0

Subunits:
1. Kcnd2
2. Kcnd3